# 2,3-diacetamido-2,3-dideoxy-alpha-D-glucuronate 2-epimerase
KEGG reaction R09600

Equation:
UDP-2,3-diacetamido-2,3-dideoxy-alpha-D-glucuronate <=> UDP-2,3-diacetamido-2,3-dideoxy-alpha-D-mannuronate

Compounds:
* UDP-2,3-diacetamido-2,3-dideoxy-alpha-D-glucuronate (C19725, C19H28N4O18P2)
* UDP-2,3-diacetamido-2,3-dideoxy-alpha-D-mannuronate (C19745, C19H28N4O18P2)

Substrate-product pairs:
* UDP-2,3-diacetamido-2,3-dideoxy-alpha-D-glucuronate / UDP-2,3-diacetamido-2,3-dideoxy-alpha-D-mannuronate (RC00290)

Pathways:
* Biosynthesis of various nucleotide sugars (map00541)
* Metabolic pathways (map01100)
* Biosynthesis of nucleotide sugars (map01250)

Modules:
* UDP-ManNAc3NAcA biosynthesis, UDP-GlcNAc => UDP-ManNAc3NAcA (M01035)

Enzymes:
* UDP-2,3-diacetamido-2,3-dideoxyglucuronic acid 2-epimerase (EC 5.1.3.23)

Orthologs:
* UDP-GlcNAc3NAcA epimerase (wbpI, wlbD, K13019)

Cross-references:
* RHEA: 24767
